PIP5K1B (Homo sapiens): relations recorded in Recon X
The pairs below are inferred automatically from reactions and complexes. Any citations are for those, not for the pair itself.

PIP5K1B catalyses a step that follows the step catalysed by CDIPT [PMID 2425833, 9660759, 10358929]; HCST [PMID 1850246, 1851250, 2174884, 7624799, 7628435, 7713498 and 11 more]; PI4K2A [PMID 164238, 1850246, 1851250, 2174884, 7852364, 8042983 and 26 more]; PI4KB [PMID 164238, 1850246, 1851250, 2174884, 7852364, 7961848 and 12 more]; PIK3C2A [PMID 1850246, 1851250, 2174884, 7624799, 7628435, 7713498 and 27 more]; PIK3C2B [PMID 1850246, 1851250, 2174884, 7624799, 7628435, 7713498 and 27 more]; PIK3C2G [PMID 1850246, 1851250, 2174884, 7624799, 7628435, 7713498 and 27 more]; PIK3C3 [PMID 7624799, 7628435, 7713498, 8246984, 9043658, 9113989 and 8 more]; PIK3CA [PMID 1850246, 1851250, 2174884, 7624799, 7628435, 7713498 and 27 more]; PIK3CB [PMID 1850246, 1851250, 2174884, 7624799, 7628435, 7713498 and 26 more]; PIK3CD [PMID 1850246, 1851250, 2174884, 7624799, 7628435, 7713498 and 26 more]; PIK3CG [PMID 1850246, 1851250, 2174884, 7624799, 7628435, 7713498 and 27 more]; PIK3R1 [PMID 1850246, 1851250, 2174884, 7624799, 7628435, 7713498 and 26 more]; PIK3R2 [PMID 1850246, 1851250, 2174884, 7624799, 7628435, 7713498 and 26 more]; PIK3R3 [PMID 1850246, 1851250, 2174884, 7624799, 7628435, 7713498 and 26 more]; PIK3R5 [PMID 1850246, 1851250, 2174884, 7624799, 7628435, 7713498 and 26 more]; PIP4K2A [PMID 9211928, 9367159, 9660759, 10231032, 10358929, 11493657 and 5 more]; PIP4K2B [PMID 9211928, 9367159, 9660759, 10231032, 10358929, 11493657 and 5 more]; PIP4K2C [PMID 9211928, 9367159, 10231032, 10358929, 11493657]; PIP5K1A [PMID 1850246, 1851250, 2174884, 8042983, 9211928, 9367159 and 9 more]; PIP5K1C [PMID 1850246, 1851250, 2174884, 8042983, 9211928, 9367159 and 9 more]; PLD1 [PMID 3135804, 9211928, 10231032, 10358929, 11493657]; PLD2 [PMID 3135804, 9660759, 10358929].
PIP5K1B catalyses a step that precedes the step catalysed by HCST [PMID 164238, 2174051, 7624799, 7713498, 7852364, 8246984 and 7 more]; MTMR3 [PMID 7556092, 9660759, 10224048, 10358929, 11676921, 12118066 and 9 more]; PI4K2A [PMID 9211928, 9367159, 9660759, 10231032, 10358929, 11493657]; PI4KB [PMID 7961848, 9211928, 9367159, 9660759, 10231032, 10358929 and 1 more]; PIK3C2A [PMID 9043658, 9211928, 9660759, 10231032, 10358929, 11493657]; PIK3C2B [PMID 8632828, 9043658, 9211928, 9660759, 10231032, 10358929 and 8 more]; PIK3C2G [PMID 9043658, 9211928, 9660759, 10231032, 10358929, 11493657]; PIK3C3 [PMID 1374684, 1381348, 2466336, 2833705, 7543144, 7624799 and 133 more]; PIK3CA [PMID 164238, 1374684, 1381348, 1652056, 2174051, 2466336 and 177 more]; PIK3CB [PMID 164238, 1374684, 1381348, 1652056, 2174051, 2466336 and 175 more]; PIK3CD [PMID 164238, 1372019, 1374684, 1381348, 2174051, 2466336 and 144 more]; PIK3CG [PMID 164238, 1374684, 1381348, 1652056, 2174051, 2466336 and 175 more]; PIK3R1 [PMID 164238, 1372019, 1374684, 1381348, 1652056, 2174051 and 179 more]; PIK3R2 [PMID 164238, 1374684, 1381348, 2174051, 2466336, 2833705 and 139 more]; PIK3R3 [PMID 164238, 1374684, 1381348, 2174051, 2466336, 2833705 and 141 more]; PIK3R5 [PMID 164238, 1374684, 1381348, 2174051, 2466336, 2833705 and 139 more]; PIP5K1A [PMID 1850246, 1851250, 2174884, 8042983, 9211928, 9367159 and 9 more]; PIP5K1C [PMID 1850246, 1851250, 2174884, 8042983, 9211928, 9367159 and 9 more]; PLCB3 [PMID 164238, 1328213, 1333955, 1374290, 1376928, 1599430 and 92 more]; PLCB4 [PMID 164238, 1333955, 1644792, 2167438, 2550068, 2841328 and 51 more]; PLCD1 [PMID 164238, 1333955, 1644792, 2167438, 2550068, 2841328 and 48 more]; PLCD3 [PMID 164238, 1333955, 1644792, 2167438, 2550068, 2841328 and 47 more]; PLCD4 [PMID 164238, 1644792, 2167438, 7607669, 7612006, 7633416 and 21 more]; PLCE1 [PMID 164238, 1333955, 1644792, 2167438, 2550068, 2841328 and 47 more]; PLCG1 [PMID 164238, 1333955, 1644792, 1708307, 2167438, 2550068 and 74 more].
PIP5K1B catalyses a step that precedes the step catalysed by PLCG2 [PMID 164238, 1333955, 1374290, 1374684, 1376928, 1381348 and 203 more]; PLCH1 [PMID 164238, 1333955, 1644792, 2167438, 2550068, 2841328 and 47 more]; PLCH2 [PMID 164238, 1333955, 1644792, 2167438, 2550068, 2841328 and 47 more]; PLCL1 [PMID 164238, 1644792, 2167438, 7607669, 7612006, 7633416 and 20 more]; PLCXD2 [PMID 164238, 1644792, 2167438, 7607669, 7612006, 7633416 and 20 more]; PLCZ1 [PMID 164238, 1333955, 1644792, 2167438, 2550068, 2841328 and 47 more]; PLD1 [PMID 3135804, 9211928, 10231032, 10358929, 11493657].
PIP5K1B controls consumption of 1-phosphatidyl-1D-myo-inositol 3,4,5-trisphosphate(7-) [PMID 9211928, 10231032, 10358929, 11493657]; 1-phosphatidyl-1D-myo-inositol 3,4-bisphosphate(5-) [PMID 1850246, 1851250, 2174884, 8042983, 10358929]; 1-phosphatidyl-1D-myo-inositol 3,5-bisphosphate(5-) [PMID 9211928, 10231032, 10358929, 11493657]; 1-phosphatidyl-1D-myo-inositol 3-phosphate(3-) [PMID 9211928, 9367159, 9660759, 10231032, 10358929, 11493657 and 4 more]; 1-phosphatidyl-1D-myo-inositol 4-phosphate(3-) [PMID 164238, 7852364, 8841185, 8955136]; 1-phosphatidyl-1D-myo-inositol 5-phosphate(3-) [PMID 9211928, 10231032, 10358929, 11493657]; 1-phosphatidyl-1D-myo-inositol(1-) [PMID 9211928, 9660759, 10231032, 10358929, 11493657].
PIP5K1B controls production of 1-phosphatidyl-1D-myo-inositol 3,4,5-trisphosphate(7-) [PMID 1850246, 1851250, 2174884, 8042983, 9211928, 9660759 and 6 more]; 1-phosphatidyl-1D-myo-inositol 3,4-bisphosphate(5-) [PMID 9211928, 9367159, 10358929]; 1-phosphatidyl-1D-myo-inositol 3,5-bisphosphate(5-) [PMID 9211928, 9660759, 10231032, 10358929, 11493657]; 1-phosphatidyl-1D-myo-inositol 3-phosphate(3-) [PMID 9211928, 10231032, 10358929, 11493657]; 1-phosphatidyl-1D-myo-inositol 4,5-bisphosphate [PMID 164238, 7852364, 8841185, 8955136, 9535851]; 1-phosphatidyl-1D-myo-inositol 5-phosphate(3-) [PMID 9211928, 9660759, 10231032, 10358929, 11493657]; 1-phosphatidyl-1D-myo-inositol(1-) [PMID 9211928, 10231032, 10358929, 11493657].